MNXR202828: reaction in the MetaNetX namespace

Reaction: L-cysteinyl-[SCAN] (MNXM1563435) + S-nitroso-CoA (MNXM747984) = S-nitroso-L-cysteinyl-[SCAN] (MNXM1563436) + CoA (MNXM727276)
Not balanced or not checked.
Compounds:
- L-cysteinyl-[SCAN] (MNXM1563435; rheaG:19068)
- S-nitroso-CoA (MNXM747984; chebi:145546), C21H31N8O17P3S, charge -4, SMILES CC(C)(COP(=O)([O-])OP(=O)([O-])OC[C@H]1O[C@@H](N2C=NC3=C2N=CN=C3N)[C@H](O)[C@@H]1OP(=O)([O-])[O-])[C@@H](O)C(=O)NCCC(=O)NCCSN=O
- S-nitroso-L-cysteinyl-[SCAN] (MNXM1563436; rheaG:19069)
- CoA (MNXM727276; chebi:57287), C21H32N7O16P3S, charge -4, SMILES CC(C)(COP(=O)([O-])OP(=O)([O-])OC[C@H]1O[C@@H](N2C=NC3=C2N=CN=C3N)[C@H](O)[C@@H]1OP(=O)([O-])[O-])[C@@H](O)C(=O)NCCC(=O)NCCS

The same reaction in each source database:
- Rhea 78383: L-cysteinyl-[SCAN] + S-nitroso-CoA = S-nitroso-L-cysteinyl-[SCAN] + CoA
